ERBB3: pathway-derived functional interactions
Reactome functional interaction network. Organism: Homo sapiens.

- ERBB3 acts on [activation, catalysis] HRAS, KRAS, NRAS.
- ERBB3 acts on [activation] AKT1, DOCK7, JAK2, MAP2K1, MAPK8.
- ERBB3 acts on [catalysis, inhibition, same complex, shared input] ERBB2.
- ERBB3 acts on [catalysis, same complex, shared input] RPS27A, UBA52, UBB, UBC.
- ERBB3 acts on and is acted on by [activation] PRKACA.
- ERBB3 acts on and is inhibited (-) by [activation, inhibition] PTPN11.
- ERBB3 is acted on by [activation, same complex, shared input] RNF41.
- ERBB3 is acted on by [activation] IL1RAP, IL1RL1, IL33, IRAK1, IRAK4, MYD88, TRAF6.
- ERBB3 is acted on by [catalysis] SRC.
- ERBB3 is acted on by [expression control] BRCA1, CEBPB, CTCF, E2F4, EGR1, EP300, FOS, FOXA1, GATA2, HDAC2, JUN, JUNB, JUND, MYC, RAD21, SIN3A, SP1, SPI1, SRF, TAL1, TFAP2A, TFAP2C, YY1.
- ERBB3 is functionally linked, without direction, to [catalysis, inhibition] PTPN12.
- ERBB3 is functionally linked, without direction, to [same complex, shared input] AREG, BTC, DIAPH1, EGF, EGFR, ERBB4, EREG, GRB2, GRB7, HBEGF, MATK, MEMO1, NRG1, NRG2, NRG4, PIK3CA, PIK3R1, PTK6, RHOA, SHC1, SOS1, TGFA.
- ERBB3 is functionally linked, without direction, to [same reaction] ITGA6, ITGB4.
- ERBB3 is inhibited by (-) [inhibition, shared input] CDC37, ERBIN, HSP90AA1.